Complex: 5-hydroxytryptamine receptor 4 (variant 1D/1G heterodimer)
Organism: Homo sapiens
Source: CORUM
Cell line: CHO cells, HEK293 cells
Purification: bioluminescence resonance energy transfer; coimmunoprecipitation
Reference: PMID 15896782
Serotonin 5-HT4 receptor isoforms are G protein-coupled receptors (GPCRs) with distinct pharmacological properties. Constitutive h5-HT4(d)R dimer was observed in living cells and membrane preparation of CHO and HEK293 cells. 5-HT4R ligands did not influence the constitutive energy transfer of the h5-HT4(d)R splice variant in intact cells and isolated plasma membranes. In addition, we found that h5-HT4(d)R and h5-HT4(g)R which structurally differ in the length of their C-terminal tails were able to form constitutive heterodimers independently of their activation state (PMID: 15896782). HTR4 is alternatively spliced, this complex is a heteromer of variants 5-HT4(D) and 5-HT4(G).
Synonyms: 5-HT4(D)-5-HT4(G) complex; HTR4d-HTR4g complex
Functions: G protein-coupled receptor signaling pathway; serotonin receptor signaling pathway

Subunits (1):
- HTR4 (5-hydroxytryptamine receptor 4): 5-hydroxytryptamine receptor 4
